A KEGG ortholog group

[Functional classification]
- KEGG Orthology (KO) > Brite Hierarchies > Protein families: genetic information processing > Chromosome and associated proteins
- Chromosome and associated proteins > Eukaryotic type > Centrosome formation proteins > Centriole proteins

This ortholog is protein SFI1.
KEGG ortholog K16489
Symbol: SFI1

[Genes in model organisms]
- Homo sapiens (human): SFI1
- Mus musculus (house mouse): Sfi1
- Saccharomyces cerevisiae (budding yeast): SFI1
- Rattus norvegicus (rat): Sfi1
- Danio rerio (zebrafish): sfi1

[References]
- Martinez-Sanz J et al. Binding of human centrin 2 to the centrosomal protein hSfi1. FEBS J 273:4504-15 (2006) doi:10.1111/j.1742-4658.2006.05456.x
